Automatic matches of the figure's words to Homo sapiens gene names (unchecked): TLR4, NANOG, HMGB1

Caption: Toll-like receptor 4’s signalling pathways influencing hepatocarcinogenesis. Bacterial LPS is capable of initiate TLR4 signalling and subsequently activate NF-κB and MAPK signalling pathways. In one hand, in a HCC cell line incubated with bacterial LPS both TLR4 expression and MAPK signalling pathways are significantly augmented, contributing to cell survival and proliferation. On the other hand, TLR4 over-expression contributes to an EMT through MAPKs pathway and Snail. Additionally, NANOG induces TICs’ formation. Both are considered to be the molecular basis of tumour cell infiltration and metastasis. HMGB1’s stimulation of TLR4 with caspase-1 activation is related with maturation of pro-inflammatory cytokines and consequent tumorigenesis and tumour progression. TLR4: Toll-like receptor 4; LPS: Lipopolysaccharides; HCC: Hepatocarcinoma; MAPK: Mitogen-activated protein kinase; EMT: Epithelial-mesenchymal transition; TICs: Tumour-initiating stem-like cells; NF-κB: Nuclear transcription factor kappa B; HMGB1: High mobility group box 1.
Paper: Innate immunity and hepatocarcinoma: Can toll-like receptors open the door to oncogenesis?. Jorge André Gomes Lopes, et al. World J Hepatol. 2016 Jan 28;8(3):162-182. PMC4724579, F4
Pathway figure: Toll-like receptor 4’s signalling pathways influencing hepatocarcinogenesis
